PGAM4 (Homo sapiens): relations recorded in Comparative Toxicogenomics Database
Gene-to-gene relations here were derived automatically, often by joining two papers through a shared chemical. They need not mean that one gene acts on the other.

PGAM4 has its state changed by ADIPOQ [PMID 19081562, 27156127]; AKR1C3 [PMID 19010312, 20036328, 27156127]; BMP15 [PMID 22366471, 27156127]; BMP2 [PMID 23313114, 27156127]; CGA [PMID 19501113, 20378682, 22451503, 27156127]; CGB3 [PMID 8263139, 18191855, 19368227, 20130263, 22429990, 22461451 and 2 more]; CGB5 [PMID 8263139, 18191855, 19368227, 20130263, 22429990, 22461451 and 2 more]; CGB8 [PMID 8263139, 18191855, 19368227, 20130263, 22429990, 22461451 and 2 more]; COMT [PMID 15288375, 27156127]; CYP19A1 [PMID 9435150, 16024248, 16030167, 16054388, 16569475, 21259292 and 4 more]; CYP1A1 [PMID 27156127, 31374317]; CYP2C19 [PMID 9714305, 27156127]; ESR1 [PMID 16061840, 27156127]; ESRRA [PMID 20351196, 27156127]; FGF8 [PMID 27156127]; FGF9 [PMID 22798350, 27156127]; FSHB [PMID 8263139, 17028438, 18535249, 19081562, 19501113, 22067323 and 12 more]; GDF9 [PMID 22366471, 27156127]; HSD17B1 [PMID 16054388, 18855374, 27156127]; HSD17B12 [PMID 16166196, 17280614, 17641292, 27156127]; HSD17B2 [PMID 16054388, 27156127]; HSD17B4 [PMID 16054388, 27156127]; HSD17B7 [PMID 16054388, 27156127]; IGF1 [PMID 17656051, 19081562, 21239528, 21315524, 22798350, 23152920 and 2 more]; IGF2 [PMID 24055520, 27156127].
PGAM4 has its state changed by LHB [PMID 8263139, 19394185, 23433069, 27156127]; NAMPT [PMID 23315983, 27156127]; PRL [PMID 2943108, 12650681, 27156127]; SULT1E1 [PMID 27156127]; TGFB1 [PMID 18635743, 27156127]; TNF [PMID 16030167, 27156127].
PGAM4 is affected by 17beta-estradiol [PMID 27156127]; 2-palmitoylglycerol [PMID 37199045]; Delta(9)-tetrahydrocannabinol [PMID 29691375]; N(alpha)-methyl-L-tryptophan [PMID 31054353]; aflatoxin B1 [PMID 27153756]; all-trans-retinoic acid [PMID 33167477]; benzo[a]pyrene [PMID 27901495]; bisphenol A [PMID 30903817]; chloropicrin [PMID 26352163, 28476498]; doxorubicin [PMID 29803840]; sodium arsenite [PMID 34032870]; thapsigargin [PMID 22378314]; tunicamycin [PMID 22378314, 29453283]; urethane [PMID 28818685]; valproic acid [PMID 29154799].
PGAM4 is in a complex with ESR1.